RAP2C-AS1 (Homo sapiens): relations recorded in Comparative Toxicogenomics Database

RAP2C-AS1 is affected by Aflatoxin B2 alpha [PMID 30157460]; N-Nitrosopyrrolidine [PMID 32234424]; O-methyleugenol [PMID 32234424]; all-trans-retinoic acid [PMID 23724009]; aristolochic acid A [PMID 33212167]; benzo[e]pyrene [PMID 30157460]; methapyrilene [PMID 30157460].